5-(2,4-dihydroxybenzylidene)-2-(phenylimino)-1,3-thiazolidin
Homo sapiens, Comparative Toxicogenomics Database, MeSH C503643

5-(2,4-dihydroxybenzylidene)-2-(phenylimino)-1,3-thiazolidin results in decreased expression of protein:
- CCNA2 (PMID 16179969)

5-(2,4-dihydroxybenzylidene)-2-(phenylimino)-1,3-thiazolidin results in increased expression of protein:
- CCNB1 (PMID 16179969)

5-(2,4-dihydroxybenzylidene)-2-(phenylimino)-1,3-thiazolidin affects the expression of protein:
- CDC25C (PMID 16179969)

5-(2,4-dihydroxybenzylidene)-2-(phenylimino)-1,3-thiazolidin results in increased phosphorylation of protein:
- H3-4 (PMID 16179969)

Interactions in context:
- MAPK8 protein promotes the reaction [5-(2,4-dihydroxybenzylidene)-2-(phenylimino)-1,3-thiazolidin affects the expression of CDC25C protein] (PMID 16179969)
- pyrazolanthrone inhibits the reaction [5-(2,4-dihydroxybenzylidene)-2-(phenylimino)-1,3-thiazolidin affects the expression of CDC25C protein] (PMID 16179969)
- MAPK8 protein promotes the reaction [5-(2,4-dihydroxybenzylidene)-2-(phenylimino)-1,3-thiazolidin results in increased phosphorylation of H3-4 protein] (PMID 16179969)
- pyrazolanthrone inhibits the reaction [5-(2,4-dihydroxybenzylidene)-2-(phenylimino)-1,3-thiazolidin results in increased phosphorylation of H3-4 protein] (PMID 16179969)
